Reaction: AH2 (MNXM1102421) + Carboxylic acid (MNXM739620) = an aldehyde (MNXM277) + A (MNXM35) + H2O (WATER)
Not balanced or not checked.
Compounds:
- AH2 (MNXM1102421; seedM:cpd11610)
- Carboxylic acid (MNXM739620; seedM:cpd00049), CHO2*, charge 0, SMILES [*]C(=O)O[H]
- an aldehyde (MNXM277; chebi:17478), CHO*, charge 0, SMILES [*]C=O
- A (MNXM35; chebi:13193), H4*, charge 0, SMILES [H][*]([H])([H])[H]
- H2O (WATER; mnx:WATER), H2O, charge 0, SMILES [H]O[H]

The same reaction in each source database:
- ModelSEED: H2O + A + RCHO = Carboxylic acid + AH2

Names: aldehyde:acceptor oxidoreductase; Aldehyde:(acceptor) oxidoreductase; R00544; carboxylate reductase; aldehyde dehydrogenase (FAD-independent)
EC numbers: 1.2.99.3 (Transferred entry: 1.2.5.2); 1.2.99.6 (carboxylate reductase); 1.2.99.7 (aldehyde dehydrogenase (FAD-independent))
Source identifiers: ModelSEED rxn05857
MetaNetX MNXR135062
